Curated chemical-gene interactions, Comparative Toxicogenomics Database
Organism: Mus musculus

Effects on cell and tissue processes:
- the compound results in increased defecation rhythm, in Gastrointestinal Tract (PMID 22783044)

Compound: tegaserod (MeSH C105050)
